Emerging role of honeysuckle flower in inflammatory bowel disease
The emerging role of honeysuckle flower in inflammatory bowel disease. Peter Muro, et al. Front Nutr. 2025;12(NA). PMC11985448, F4

L. japonica regulation of MAPK signaling. The MAPK signaling pathway plays a pivotal role in the pathogenesis of IBD. Upon activation by external stimuli, this pathway influences key kinases, including extracellular signal-regulated kinases 1 and 2 (ERK1/2), c-Jun N-terminal kinases 1, 2, and 3 (JNK1/2/3), and p38 MAPK. These kinases, in turn, activate the nuclear factor kappa-light-chain-enhancer of activated B cells (NF-κB). Bioactive compounds derived from L. japonica, such as luteolin, cyanidin-3-glucoside (C3G), and quercetin, effectively inhibit NF-κB activation. This inhibition leads to the upregulation of tight junction proteins, which enhances the integrity of the intestinal barrier, thereby reducing inflammation and alleviating IBD symptoms

Possible Homo sapiens genes, matched automatically to the figure's text: RAPGEF1, MAPK1, MAPK3, MAPK11, MAPK12, MAPK13, MAPK14, MAPK8, MAPK9, MAPK10, CRK, AIMP2, GRAP2, AHSA1, POLDIP2, NFKB1, TNF, IL1A, IL1B, NFKBIA, TJP1, CLDN7
